Fndc4 mouse PMID:39197598
GO-CAM causal activity model. Organism: Mus musculus.

Steps, upstream to downstream:
1. activity of Fndc4 [mutant phenotype: PMID 39197598]
   is causally upstream of or within response to wounding [mutant phenotype: PMID 39197598]

2. activity of Fndc4 [mutant phenotype: PMID 39197598]
   is causally upstream of or within heart development [mutant phenotype: PMID 39197598]

3. activity of Fndc4 [direct assay: PMID 39197598]
   occurs in: plasma [PMID 39197598]

4. activity of Fndc4 [mutant phenotype: PMID 39197598]
   is causally upstream of or within step 5 (apoptotic process) [mutant phenotype: PMID 39197598]

5. apoptotic process
   occurs in: cardiac muscle cell [PMID 39197598]

6. activity of Fndc4 [mutant phenotype: PMID 39197598]
   is causally upstream of or within response to oxidative stress [mutant phenotype: PMID 39197598]

Gene products: Fndc4